Reaction: hexadecanoate + Protein = Palmitoyl-protein + H2O
Not balanced or not checked.
Compounds:
- hexadecanoate (MNXM108; chebi:7896), C16H31O2, charge -1, SMILES CCCCCCCCCCCCCCCC(=O)[O-]
- Protein (MNXM733324; seedM:cpd11463)
- Palmitoyl-protein (MNXM8986; keggC:C06412)
- H2O (WATER; mnx:WATER), H2O, charge 0, SMILES [H]O[H]

The same reaction in each source database:
- ModelSEED: Palmitate + Protein = H2O + Palmitoyl-protein

Names: Palmitoyl-protein hydrolase; R01705; palmitoyl-protein hydrolase
EC numbers: 3.1.2.22 (palmitoyl-protein hydrolase)
Source identifiers: ModelSEED rxn06032
MetaNetX MNXR147396
